Reaction: glutamate racemase
KEGG reaction R00260

Equation:
L-Glutamate <=> D-Glutamate

Compounds:
  L-Glutamate (C00025, C5H9NO4)
  D-Glutamate (C00217, C5H9NO4)

Substrate-product pairs:
  L-Glutamate / D-Glutamate (RC00302)

Pathways:
  D-Amino acid metabolism (map00470)
  Metabolic pathways (map01100)

Enzymes:
  glutamate racemase (EC 5.1.1.3)

Orthologs:
  glutamate racemase (murI, K01776): E. coli murI
  alanine/glutamate racemase (aar, K29026)

Cross-references:
  RHEA: 12816
